Organism: Homo sapiens

Regulation collected from pathway and interaction resources:
1. AR (Androgen receptor) regulates transcription of [this gene product] [HTRIdb; PMID 20610535]

Intercellular roles and location: ecm, intracellular, ligand, secreted

Target: ERFE
Identifier: Q4G0M1
Protein name: Erythroferrone